A lipid-related gene of Danio rerio (LIPID MAPS Proteome Database).

GO function: lipid binding (IEA); transporter activity (IEA)
Domains: Calycin; Calycin-like; Cytosolic fatty-acid binding

This is fabp1b.1, fatty acid binding protein 1b, tandem duplicate 1 (Danio rerio).